all-E-geranylfarnesol (cpd33246) in ModelSEED biochemistry

formula C25H42O, charge 0, mass 358.606; SMILES CC(C)=CCC/C(C)=C/CC/C(C)=C/CC/C(C)=C/CC/C(C)=C/CO; InChIKey YHTCXUSSQJMLQD-GIXZANJISA-N

Synonyms: (2E,6E,10E,14E)-geranylfarnesol; all-trans-geranylfarnesol; all-(E)-geranylfarnesol

MetaCyc CPD-16973; ChEBI 167138

Consumed in:
- H2O + all-E-geranylfarnesol => 17(E)-cheilanthenediol (rxn41619)
- H2O + all-E-geranylfarnesol => scalarane-17alpha-19-diol (rxn42779)
- H2O + all-E-geranylfarnesol => 14betaH-scalarane-17alpha-19-diol (rxn43958)
- H2O + all-E-geranylfarnesol => monocyclic sesterterpenediol (rxn48150)
- all-E-geranylfarnesol => scalar-17(25)-en-19-ol (rxn48411)
- H2O + all-E-geranylfarnesol => (17E)-cheilanthenediol (rxn56091)